N-nonyl-1-deoxynojirimycin
organism not stated, Comparative Toxicogenomics Database, MeSH C112150

N-nonyl-1-deoxynojirimycin results in decreased activity of protein:
- GBA1 (PMID 21370884)
